Regulator: STRN3 (striatin 3)
Species: Homo sapiens
Database: CollecTRI2
Regulator class: candidate transcription cofactor
Content: signed links from curated resources and from text mining of abstracts (ExTRI2); counts in brackets are statements of an increase or a decrease

Activated targets (1):
- CCND1 (cyclin D1): ExTRI2; PMID 28634818

Repressed targets (2):
- ESR1 (estrogen receptor 1): ExTRI2; PMID 18434427
- NR3C1 (nuclear receptor subfamily 3 group C member 1): ExTRI2; PMID 28827617
